Text mining of the figure suggests these Homo sapiens genes: KLHL27, IDE, UNK

Caption: Pathway display visualisation of significant changes in primary/intermediary metabolite abundances observed between COL2246 and ECU72 during the infestation cycle. Cells indicate time-points and were coloured according to their respective fold-change, green cell indicating significant accumulation of corresponding metabolite in susceptible variety COL2246 and pink cells representing significant increased levels of metabolites in resistant variety ECU72 respective COL2246
Paper: A metabolomics characterisation of natural variation in the resistance of cassava to whitefly. Laura Perez-Fons, et al. BMC Plant Biol. 2019;19:518. PMC6882011, Fig. 4
Pathway figure: Pathway display visualisation of significant changes in primary/intermediary metabolite abundances observed between COL2246 and ECU72 during the infestation cycle
